One subsystem of Recon3D, a genome-scale metabolic model of Homo sapiens: 45 reactions and 41 genes.

reaction | equation | compartment | EC | gene rule | PMID
UDP-xylose:protein xylosyltransferase, endoplasmic reticulum | Protein-linked serine residue (glycosaminoglycan attachment site) + UDP-D-xylose -> H+ + UDP + Xyl-L-Ser (protein) | endoplasmic reticulum | - | XYLT1 or XYLT2 | -
UDP-D-galactose:D-xylose galactosyltransferase, Golgi apparatus | UDPgalactose + Xyl-L-Ser (protein) -> H+ + Gal-Xyl-L-Ser (protein) + UDP | golgi apparatus | - | B4GALT7 | -
UDP-D-galactose:galactosylxylose galactosyltransferase, Golgi apparatus | Gal-Xyl-L-Ser (protein) + UDPgalactose -> H+ + (Gal)2-Xyl-L-Ser (protein) + UDP | golgi apparatus | 2.4.1.134 | B3GALT6 | -
UDP-D-glucuronate:galactosylgalactosylxylose glucuronosyltransferase, Golgi apparatus | (Gal)2-Xyl-L-Ser (protein) + UDP-D-glucuronate -> Chondroitin sulfate/heparan sulfate linkage region (GlcA-(Gal)2-Xyl-L-Ser (protein)) + H+ + UDP | golgi apparatus | - | B3GAT1 or B3GAT2 or B3GAT1 or B3GAT3 | -
UDPGal-chondroitin acetylgalactosaminyltransferase I, Golgi | Chondroitin sulfate/heparan sulfate linkage region (GlcA-(Gal)2-Xyl-L-Ser (protein)) + UDP-N-acetyl-D-galactosamine -> Chondroitin sulfate precursor (GalNAc-GlcA-(Gal)2-Xyl-L-Ser (protein)) + H+ + UDP | golgi apparatus | - | CSGALNACT1 or CSGALNACT2 | -
Chondroitin 4-sulfotransferase, Golgi apparatus | Chondroitin sulfate precursor (GalNAc-GlcA-(Gal)2-Xyl-L-Ser (protein)) + 2 3'-Phosphoadenylyl sulfate -> Chondroitin sulfate A (GalNAc4S-GlcA), B (IdoA2S-GalNAc4S), and E (GalNAc4,6diS-GlcA), precursor 1 + 2 H+ + 2 Adenosine 3',5'-bisphosphate | golgi apparatus | - | CHST14 or CHST11 or CHST13 or CHST12 | -
Chondroitin glucuronyltransferase II, Golgi apparatus | Chondroitin sulfate A (GalNAc4S-GlcA), B (IdoA2S-GalNAc4S), and E (GalNAc4,6diS-GlcA), precursor 1 + UDP-D-glucuronate -> Chondroitin sulfate A (GalNAc4S-GlcA) and B (IdoA2S-GalNAc4S), precursor 2 + H+ + UDP | golgi apparatus | - | CHPF2 or (CHPF and CHSY1) or CHSY3 | -
Uridine diphosphoacetylgalactosamine-chondroitin acetylgalactosaminyltransferase II, Golgi | Chondroitin sulfate A (GalNAc4S-GlcA) and B (IdoA2S-GalNAc4S), precursor 2 + UDP-N-acetyl-D-glucosamine -> Chondroitin sulfate A (GalNAc4S-GlcA) and B (IdoA2S-GalNAc4S), precursor 3 + H+ + UDP | golgi apparatus | - | (CHPF and CHSY1) or CHSY3 or CSGALNACT2 or CSGALNACT1 | -
Chondroitin 4-sulfotransferase, Golgi apparatus | Chondroitin sulfate A (GalNAc4S-GlcA) and B (IdoA2S-GalNAc4S), precursor 3 + 3'-Phosphoadenylyl sulfate -> Chondroitin sulfate A (GalNAc4S-GlcA) proteoglycan + H+ + Adenosine 3',5'-bisphosphate | golgi apparatus | - | CHST14 or CHST11 or CHST13 or CHST12 | -
Chondroitin-glucuronate 5-epimerase | Chondroitin sulfate A (GalNAc4S-GlcA) and B (IdoA2S-GalNAc4S), precursor 3 -> Chondroitin sulfate B (IdoA2S-GalNAc4S), precursor 4 | golgi apparatus | - | - | -
Chondroitin 4-sulfotransferase, Golgi apparatus | Chondroitin sulfate B (IdoA2S-GalNAc4S), precursor 4 + 3'-Phosphoadenylyl sulfate -> Chondroitin sulfate B (IdoA2S-GalNAc4s), precursor 5 + H+ + Adenosine 3',5'-bisphosphate | golgi apparatus | - | CHST13 or CHST14 or CHST11 or CHST12 | -
Uronyl 2-sulfotransferase, Golgi | Chondroitin sulfate B (IdoA2S-GalNAc4s), precursor 5 + 3'-Phosphoadenylyl sulfate -> Chondroitin sulfate B / dermatan sulfate (IdoA2S-GalNAc4S) proteoglycan + H+ + Adenosine 3',5'-bisphosphate | golgi apparatus | - | UST | -
Chondroitin 6-sulfotransferase, Golgi apparatus | Chondroitin sulfate A (GalNAc4S-GlcA), B (IdoA2S-GalNAc4S), and E (GalNAc4,6diS-GlcA), precursor 1 + 2 3'-Phosphoadenylyl sulfate -> Chondroitin sulfate E (GalNAc4,6diS-GlcA), precursor 2 + 2 H+ + 2 Adenosine 3',5'-bisphosphate | golgi apparatus | - | CHST7 | -
Chondroitin glucuronyltransferase II, Golgi apparatus | Chondroitin sulfate E (GalNAc4,6diS-GlcA), precursor 2 + UDP-D-glucuronate -> Chondroitin sulfate E (GalNAc4,6diS-GlcA), precursor 3 + H+ + UDP | golgi apparatus | - | CHPF2 or (CHPF and CHSY1) or CHSY3 | -
Uridine diphosphoacetylgalactosamine-chondroitin acetylgalactosaminyltransferase II, Golgi | Chondroitin sulfate E (GalNAc4,6diS-GlcA), precursor 3 + UDP-N-acetyl-D-glucosamine -> Chondroitin sulfate E (GalNAc4,6diS-GlcA), precursor 4 + H+ + UDP | golgi apparatus | - | (CHPF and CHSY1) or CHSY3 or CSGALNACT2 or CSGALNACT1 | -
Chondroitin 4-sulfotransferase, Golgi apparatus | Chondroitin sulfate E (GalNAc4,6diS-GlcA), precursor 4 + 3'-Phosphoadenylyl sulfate -> Chondroitin sulfate E (GalNAc4,6diS-GlcA), precursor 5a + H+ + Adenosine 3',5'-bisphosphate | golgi apparatus | - | CHST14 or CHST11 or CHST13 or CHST12 | -
Chondroitin 6-sulfotransferase, Golgi apparatus | Chondroitin sulfate E (GalNAc4,6diS-GlcA), precursor 5a + 3'-Phosphoadenylyl sulfate -> Chondroitin sulfate E (GalNAc4,6diS-GlcA) proteoglycan + H+ + Adenosine 3',5'-bisphosphate | golgi apparatus | - | CHST7 | -
Chondroitin 6-sulfotransferase, Golgi apparatus | Chondroitin sulfate E (GalNAc4,6diS-GlcA), precursor 4 + 3'-Phosphoadenylyl sulfate -> Chondroitin sulfate E (GalNAc4,6diS-GlcA), precursor 5b + H+ + Adenosine 3',5'-bisphosphate | golgi apparatus | - | CHST3 or CHST7 | -
Chondroitin 4-sulfotransferase, Golgi apparatus | Chondroitin sulfate E (GalNAc4,6diS-GlcA), precursor 5b + 3'-Phosphoadenylyl sulfate -> Chondroitin sulfate E (GalNAc4,6diS-GlcA) proteoglycan + H+ + Adenosine 3',5'-bisphosphate | golgi apparatus | - | - | -
Chondroitin 6-sulfotransferase, Golgi apparatus | Chondroitin sulfate precursor (GalNAc-GlcA-(Gal)2-Xyl-L-Ser (protein)) + 2 3'-Phosphoadenylyl sulfate -> Chondroitin sulfate C (GalNAc6S-GlcA) and D (GlcNAc6S-GlcA2S), precursor 1 + 2 H+ + 2 Adenosine 3',5'-bisphosphate | golgi apparatus | - | CHST3 or CHST7 | -
Chondroitin 2-sulfotransferase, Golgi | Chondroitin sulfate C (GalNAc6S-GlcA) and D (GlcNAc6S-GlcA2S), precursor 1 + 3'-Phosphoadenylyl sulfate -> Chondroitin sulfate D (GlcNAc6S-GlcA2S) precursor 2 + H+ + Adenosine 3',5'-bisphosphate | golgi apparatus | - | UST | -
Chondroitin glucuronyltransferase II, Golgi apparatus | Chondroitin sulfate D (GlcNAc6S-GlcA2S) precursor 2 + UDP-D-glucuronate -> Chondroitin sulfate D (GlcNAc6S-GlcA2S), precursor 3 + H+ + UDP | golgi apparatus | - | CHPF2 or (CHPF and CHSY1) or CHSY3 | -
Uridine diphosphoacetylgalactosamine-chondroitin acetylgalactosaminyltransferase II, Golgi | Chondroitin sulfate D (GlcNAc6S-GlcA2S), precursor 3 + UDP-N-acetyl-D-glucosamine -> Chondroitin sulfate D (GlcNAc6S-GlcA2S), precursor 4 + H+ + UDP | golgi apparatus | - | (CHPF and CHSY1) or CHSY3 or CSGALNACT2 or CSGALNACT1 | -
Chondroitin 6-sulfotransferase, Golgi apparatus | Chondroitin sulfate D (GlcNAc6S-GlcA2S), precursor 4 + 3'-Phosphoadenylyl sulfate -> Chondroitin sulfate D (GlcNAc6S-GlcA2S), precursor 5 + H+ + Adenosine 3',5'-bisphosphate | golgi apparatus | - | CHST3 or CHST7 | -
Chondroitin 2-sulfotransferase, Golgi | Chondroitin sulfate D (GlcNAc6S-GlcA2S), precursor 5 + 3'-Phosphoadenylyl sulfate -> Chondroitin sulfate D (GlcNAc6S-GlcA2S) proteoglycan + H+ + Adenosine 3',5'-bisphosphate | golgi apparatus | - | UST | -
Chondroitin 4-sulfotransferase, Golgi apparatus | Chondroitin sulfate C (GalNAc6S-GlcA) and D (GlcNAc6S-GlcA2S), precursor 1 + 2 3'-Phosphoadenylyl sulfate -> Chondroitin sulfate E (GalNAc4,6diS-GlcA), precursor 2 + 2 H+ + 2 Adenosine 3',5'-bisphosphate | golgi apparatus | - | - | -
Chondroitin glucuronyltransferase II, Golgi apparatus | Chondroitin sulfate C (GalNAc6S-GlcA) and D (GlcNAc6S-GlcA2S), precursor 1 + UDP-D-glucuronate -> Chondroitin sulfate C (GalNAc6S-GlcA), precursor 2 + H+ + UDP | golgi apparatus | - | CHPF2 or (CHPF and CHSY1) or CHSY3 | -
Uridine diphosphoacetylgalactosamine-chondroitin acetylgalactosaminyltransferase II, Golgi | Chondroitin sulfate C (GalNAc6S-GlcA), precursor 2 + UDP-N-acetyl-D-glucosamine -> Chondroitin sulfate C (GalNAc6S-GlcA), precursor 3 + H+ + UDP | golgi apparatus | - | (CHPF and CHSY1) or CHSY3 or CSGALNACT2 or CSGALNACT1 | -
Chondroitin 6-sulfotransferase, Golgi apparatus | Chondroitin sulfate C (GalNAc6S-GlcA), precursor 3 + 3'-Phosphoadenylyl sulfate -> Chondroitin sulfate C (GalNAc6S-GlcA) proteoglycan + H+ + Adenosine 3',5'-bisphosphate | golgi apparatus | - | CHST3 or CHST7 | -
Alpha-N-acetylglucosaminyltransferase I, Golgi apparatus | Chondroitin sulfate/heparan sulfate linkage region (GlcA-(Gal)2-Xyl-L-Ser (protein)) + UDP-N-acetyl-D-glucosamine -> H+ + Heparan sulfate, precursor 1 + UDP | golgi apparatus | - | EXTL3 or EXTL2 | -
Heparan glucuronyltransferase II | Heparan sulfate, precursor 1 + UDP-D-glucuronate -> H+ + Heparan sulfate, precursor 2 + UDP | golgi apparatus | - | (EXT1 and EXT2) or (EXT1 and EXT2) | -
Alpha-N-acetylglucosaminyltransferase II | Heparan sulfate, precursor 2 + UDP-N-acetyl-D-glucosamine -> H+ + Heparan sulfate, precursor 3 + UDP | golgi apparatus | - | (EXT1 and EXT2) or EXTL3 or (EXT1 and EXT2) or EXTL1 | -
Heparan glucuronyltransferase II | Heparan sulfate, precursor 3 + UDP-D-glucuronate -> H+ + Heparan sulfate, precursor 4 + UDP | golgi apparatus | - | (EXT1 and EXT2) or (EXT1 and EXT2) | -
Alpha-N-acetylglucosaminyltransferase II | Heparan sulfate, precursor 4 + UDP-N-acetyl-D-glucosamine -> H+ + Heparan sulfate, precursor 5 + UDP | golgi apparatus | - | (EXT1 and EXT2) or EXTL3 or (EXT1 and EXT2) or EXTL1 | -
Heparan glucuronyltransferase II | Heparan sulfate, precursor 5 + UDP-D-glucuronate -> H+ + Heparan sulfate, precursor 6 + UDP | golgi apparatus | - | (EXT1 and EXT2) or (EXT1 and EXT2) | -
Alpha-N-acetylglucosaminyltransferase II | Heparan sulfate, precursor 6 + UDP-N-acetyl-D-glucosamine -> H+ + Heparan sulfate, precursor 7 + UDP | golgi apparatus | - | (EXT1 and EXT2) or EXTL3 or (EXT1 and EXT2) or EXTL1 | -
Heparan glucuronyltransferase II | Heparan sulfate, precursor 7 + UDP-D-glucuronate -> H+ + Heparan sulfate, precursor 8 + UDP | golgi apparatus | - | (EXT1 and EXT2) or (EXT1 and EXT2) | -
Alpha-N-acetylglucosaminyltransferase II | Heparan sulfate, precursor 8 + UDP-N-acetyl-D-glucosamine -> H+ + Heparan sulfate, precursor 9 + UDP | golgi apparatus | - | (EXT1 and EXT2) or EXTL3 or (EXT1 and EXT2) or EXTL1 | -
GlcNAc N-deacetylase / N-sulfotransferase | 4 H2O + Heparan sulfate, precursor 9 + 4 3'-Phosphoadenylyl sulfate -> 4 Acetate + 4 H+ + Heparan sulfate, precursor 10 + 4 Adenosine 3',5'-bisphosphate | golgi apparatus | - | NDST4 or NDST1 or NDST3 or NDST2 | -
Heparosan-N-sulfate-glucuronate 5-epimerase | Heparan sulfate, precursor 10 -> Heparan sulfate, precursor 11 | golgi apparatus | - | GLCE | -
Uronyl 2-sulfotransferase, Golgi | Heparan sulfate, precursor 11 + 2 3'-Phosphoadenylyl sulfate -> 2 H+ + Heparan sulfate, precursor 12 + 2 Adenosine 3',5'-bisphosphate | golgi apparatus | - | HS2ST1 | -
Heparan sulfate 6-sulfotransferase, Golgi apparatus | Heparan sulfate, precursor 12 + 3 3'-Phosphoadenylyl sulfate -> 3 H+ + Heparan sulfate, precursor 13 + 3 Adenosine 3',5'-bisphosphate | golgi apparatus | - | HS6ST3 or HS6ST1 or HS6ST2 or HS6ST2 | -
Heparin-glucosamine 3-O-sulfotransferase | Heparan sulfate, precursor 13 + 3'-Phosphoadenylyl sulfate -> H+ + Heparan sulfate, precursor 14 + Adenosine 3',5'-bisphosphate | golgi apparatus | - | HS3ST1 or HS3ST4 or HS3ST5 | -
Heparin-glucosamine 3-O-sulfotransferase | Heparan sulfate, precursor 14 + 3'-Phosphoadenylyl sulfate -> H+ + Heparan sulfate, precursor 15 + Adenosine 3',5'-bisphosphate | golgi apparatus | - | HS3ST2 or HS3ST4 or HS3ST5 | -
Heparin-glucosamine 3-O-sulfotransferase | Heparan sulfate, precursor 15 + 3'-Phosphoadenylyl sulfate -> H+ + Heparan sulfate proteoglycan + Adenosine 3',5'-bisphosphate | golgi apparatus | - | HS3ST4 or HS3ST3A1 or HS3ST3B1 or HS3ST6 | -

Subsystem: Chondroitin synthesis